Ligand: relaxin-1
Type: peptide

Targets:
1. RXFP1 [RXFP1] (agonist, full agonist; pEC50 8.8; human; PMID 16411781)
2. RXFP2 [RXFP2] (agonist, full agonist; pKi 8.8; human; PMID 16411781)